S15 regulon
Sulfitobacter sp. EE-36, RegPrecise 3

Biological process: Ribosome biogenesis
Regulator family: RF00114
Regulog: S15 - Rhodobacterales
Regulator type: RNA regulatory element
Size: 1 genes in 1 operons
Method: comparative genomics reconstruction; positions are relative to the first gene's start codon

Regulated operons:
Operon rpsO
  Element: GCCTGTGCTGGACGA... at -62 (score 20)
  rpsO (EE36_05853): SSU ribosomal protein S15p (S13e)
